One subsystem of iRC1080, a genome-scale metabolic model of Chlamydomonas reinhardtii: 9 reactions and 12 genes.

reaction | equation | compartment | EC | gene rule | PMID
O-Succinyl-L-homoserine succinate-lyase (adding cysteine) | L-Cysteine + O-Succinyl-L-homoserine -> L-Cystathionine + H+ + Succinate | chloroplast | 2.5.1.48 | CRv4_Au5_s60_g12367_t1 | -
O-succinyl-L-homoserine succinate-lyase (adding hydrogen sulfide) | Hydrogen sulfide + O-Succinyl-L-homoserine -> L-Homocysteine + Succinate | chloroplast | 2.5.1.48, 2.5.1.- | CRv4_Au5_s60_g12367_t1 or CRv4_Au5_s6_g12661_t1 or CRv4_Au5_s6_g12662_t1 or CRv4_Au5_s6_g12663_t1 | -
O-Succinyl-L-homoserine succinate-lyase (deaminating;2-oxobutanoate-forming) | H2O + O-Succinyl-L-homoserine -> 2-Oxobutanoate + H+ + Ammonium + Succinate | chloroplast | 4.2.99.9, 2.5.1.48 | CRv4_Au5_s60_g12367_t1 | -
3-sulfinopyruvate hydrolase (spontaneous), chloroplast | 3-Sulfinopyruvate + H2O -> Pyruvate + Sulfite | chloroplast | 3.13.1 | - | -
3-sulfinopyruvate hydrolase (spontaneous), mitochondria | 3-Sulfinopyruvate + H2O -> Pyruvate + Sulfite | mitochondria | 3.13.1 | - | -
O3-Acetyl-L-serine acetate-lyase (adding hydrogen sulfide), cytosol | O-Acetyl-L-serine + Thiosulfate -> Acetate + H+ + S-Sulfo-L-cysteine | cytosol | 2.5.1.47 | CRv4_Au5_s16_g6345_t1 or CRv4_Au5_s16_g6764_t1 or CRv4_Au5_s16_g6764_t2 or CRv4_Au5_s3_g10608_t1 or CRv4_Au5_s8_g14815_t1 or CRv4_Au5_s60_g12367_t1 | -
O3-Acetyl-L-serine acetate-lyase (adding hydrogen sulfide), chloroplast | O-Acetyl-L-serine + Thiosulfate -> Acetate + H+ + S-Sulfo-L-cysteine | chloroplast | 2.5.1.47 | CRv4_Au5_s16_g6764_t1 or CRv4_Au5_s16_g6764_t2 or CRv4_Au5_s3_g10608_t1 or CRv4_Au5_s60_g12367_t1 | -
O3-Acetyl-L-serine acetate-lyase (adding hydrogen sulfide), mitochondria | O-Acetyl-L-serine + Thiosulfate -> Acetate + H+ + S-Sulfo-L-cysteine | mitochondria | 2.5.1.47 | CRv4_Au5_s16_g6764_t1 or CRv4_Au5_s16_g6764_t2 or CRv4_Au5_s3_g10608_t1 or CRv4_Au5_s8_g14815_t1 | -
L-Cysteine:2-oxoglutarate aminotransferase | 2-Oxoglutarate + L-Cysteine <-> L-Glutamate + Mercaptopyruvate | mitochondria | 2.6.1.3, 2.6.1.1 | CRv4_Au5_s2_g8757_t1 or CRv4_Au5_s2_g9246_t1 or CRv4_Au5_s6_g12556_t1 | -

Subsystem: Cysteine and methionine metabolism